CENPM (centromere protein M)
Signalling relations curated in SPIKE. Organism: Homo sapiens.

Upstream: MYC activates (+) CENPM by transcription regulation. MYC putative target genes [Zeller 2006, PMID 17093053]